Pathway figure: Kinetic model of the EpoR/GATA-1 network implicated in erythrocyte progenitor commitment
Paper: Positive Receptor Feedback during Lineage Commitment Can Generate Ultrasensitivity to Ligand and Confer Robustness to a Bistable Switch. Santhosh Palani, et al. Biophys J. 2008 Aug 15;95(4):1575-1589. PMC2483757, F1
Candidate Homo sapiens genes, from OCR of the figure and alias matching: EPO, EPOR, JAK2

Caption: Kinetic model of the EpoR/GATA-1 network implicated in erythrocyte progenitor commitment. EpoR and GATA-1 are present at low basal levels before the addition of Epo. Epo binds to EpoR homodimers (EpoRJD), thereby activating AKT through the PI3K/AKT pathway. Doubly phosphorylated AKT (AKTpp) activates GATA-1 directly and indirectly through covalent modifications (modeled here as a single step). GATA-1*, the activated form of the transcription factor, upregulates GATA-1 and EpoR gene expression by binding to GATA motifs present in the response elements of their corresponding genes. The core reaction of the model is the activation of GATA-1 by AKTpp and is highlighted with a light gray background. The reactants in the open boxes comprise one feedback process (with transcriptional strength F1), a synthesis loop that generates more inactive GATA-1 (substrate), and the species in the dark gray boxes represent a second feedback process (with transcriptional strength F2), an Epo-regulated loop that makes more AKTpp (enzyme). Both feedback loops provide inputs to the core reaction to form GATA-1* (product). All reactants except Epo and JAK2 are time variant. Reaction sets (1–6, 11, 20, 21, 23, 25, and 26), (7–10, 12–17, 22, and 24), and (18 and 19) are modeled with mass-action, Michaelis-Menten, and rapid-equilibrium kinetics, respectively. The species names ending with mRNAc and mRNAn denote cytoplasmic and nuclear mRNA, respectively. Double-headed and single-headed solid arrows indicate reversible and irreversible reactions respectively. Dashed arrows specify irreversible reactions (transcription, translation) in which reactants are not consumed. *, p, and pp denote the activated, singly phosphorylated, and doubly phosphorylated forms of species. All reactions going to null denote first-order degradation processes. The values of the rate constants shown in the figure are given in the Supplementary Material, Table S5 (Data S1).
